Pathway figure: Simplified schematic representation of the interaction between the mTORC1 and ERK1/2 signaling pathways following muscle contraction and/or insulin stimulation
Paper: Nutritional and contractile regulation of human skeletal muscle protein synthesis and mTORC1 signaling. Micah J. Drummond, et al. J Appl Physiol (1985). 2009 Apr;106(4):1374-1384. PMC2698645, Fig. 2
Automatic matches of the figure's words to Homo sapiens gene names (unchecked): TSC1, TSC2, RHEB, RPS6, EEF2K, EEF2

Caption: A simplified schematic representation of the interaction between the mTORC1 and ERK1/2 signaling pathways following muscle contraction and/or insulin stimulation. mTORC1 pathway is indicated in blue, while the ERK1/2 pathway is in purple. MEK1/2, mitogen-activated protein kinase kinase-1/2; ERK1/2, extracellular signal-regulated kinase 1/2; MNK1, MAP kinase-interacting kinase 1; PI3K, phosphatidylinositol 3-kinase; RSK1, p90 ribosomal protein S6 kinase.
